Relations of Homo sapiens MPG in Comparative Toxicogenomics Database, through Pathway Commons
This database curates links between chemicals and genes. Its gene-to-gene pairs are inferred by rule, often only because both genes are linked to the same chemical, so the cited papers may not show a direct effect.

MPG controls consumption of 1H-imidazo[2,1-i]purine [PMID 10626224, 32293880]; 3-methyladenine [PMID 10626224].
MPG has its expression controlled by EHMT2 [PMID 33378118]; TP53 [PMID 36634904].
MPG has its state changed by SLC31A1 [PMID 10891085, 25594011].
MPG is affected by 2,3,7,8-tetrachlorodibenzodioxine [PMID 11007951, 19465110, 33387578]; Arsenic [PMID 25304211, 33378118]; CH-223191 [PMID 28655636]; FR900359 [PMID 37730182]; Methoxyamine [PMID 15299078]; acrylamide [PMID 32763439]; aristolochic acid A [PMID 33212167]; benzo[a]pyrene [PMID 20106945, 27901495]; bromoacetate [PMID 19753638]; caffeine [PMID 35688186]; cisplatin [PMID 27392435]; copper(II) sulfate [PMID 19549813]; cycloheximide [PMID 11007951]; dioxygen [PMID 17914565]; doxorubicin [PMID 22712078, 29803840]; ethyl methanesulfonate [PMID 21071726]; fenbuconazole [PMID 15942997]; ivermectin [PMID 32959892]; phenobarbital [PMID 19159669]; ribonucleotide; tert-butyl hydroperoxide [PMID 15336504]; valproic acid [PMID 17292431, 25979313, 29154799].